# Serine/threonine-protein kinase PAK 1 (PAK1, UniProt Q13153)

Organism: Homo sapiens
Cofactors: Magnesium
EC: 2.7.11.1

## Function
The activated kinase acts on a variety of targets. Likely to be the GTPase effector that links the Rho-related GTPases to the JNK MAP kinase pathway. Activated by CDC42 and RAC1. Involved in dissolution of stress fibers and reorganization of focal complexes. Involved in regulation of microtubule biogenesis through phosphorylation of TBCB. Activity is inhibited in cells undergoing apoptosis, potentially due to binding of CDC2L1 and CDC2L2

## Reactions catalysed
Dual specificity mitogen-activated protein kinase kinase 6 => Dual specificity mitogen-activated protein kinase kinase 6 + Phosphate

## Reactions it takes part in
Cell division control protein 42 homolog + Serine/threonine-protein kinase PAK 1 => Cell division control protein 42 homolog + Serine/threonine-protein kinase PAK 1
Cell division control protein 42 homolog with GTP + Serine/threonine-protein kinase PAK 1 => Cell division control protein 42 homolog with GTP + Serine/threonine-protein kinase PAK 1

## Regulation
Ras-related protein Rap-1A activates (+) Serine/threonine-protein kinase PAK 1
Ras-related C3 botulinum toxin substrate 1 activates (+) Serine/threonine-protein kinase PAK 1
Serine/threonine-protein kinase PAK 1 activates (+) LIM domain kinase 1
Cell cycle kinase complex CDK5 inhibits (-) Serine/threonine-protein kinase PAK 1